Organism: Salmonella enteritidis PT4 (strain P125109)

Sub-pathway: protein N(6)-(lipoyl)lysine from lipoate
Step 1 of 2: Lipoate-protein ligase A, gene lplA (SEN4332), UniProt B5R2K1, EC 6.3.1.20
  L-lysyl-[lipoyl-carrier protein] + (R)-lipoate + ATP = N(6)-[(R)-lipoyl]-L-lysyl-[lipoyl-carrier protein] + AMP + diphosphate + H(+) [RHEA:49288]
  Location: Cytoplasm
  Function: Catalyzes both the ATP-dependent activation of exogenously supplied lipoate to lipoyl-AMP and the transfer of the activated lipoyl onto the lipoyl domains of lipoate-dependent enzymes.
  Evidence for the pathway: by sequence model
Step 2 of 2: Lipoate-protein ligase A, gene lplA (SEN4332), UniProt B5R2K1, EC 6.3.1.20
  L-lysyl-[lipoyl-carrier protein] + (R)-lipoate + ATP = N(6)-[(R)-lipoyl]-L-lysyl-[lipoyl-carrier protein] + AMP + diphosphate + H(+) [RHEA:49288]
  Location: Cytoplasm
  Evidence for the pathway: by sequence model

Pathway: protein lipoylation via exogenous pathway (protein modification) in Salmonella enteritidis PT4 (strain P125109).
